One lipid class (a kind of Monohexosyldiglyceride), from SwissLipids.
SMILES: C1(O)C(CO)OC(C(C1O)O)OCC(COC(=O)*)OC(*)=O

Name of this entry: Monohexosyldiacylglycerol.